Increased, Triglyceride
Key event 881, AOP-Wiki

Level of organisation: Cellular
Cell type: hepatocyte
Component: process biosynthetic process (GO:0009058), object triglyceride (CHEBI:17855), action increased

Part of:
- NFE2L2/FXR activation leading to hepatic steatosis (AOP 61, as key event)